GDP-6-deoxy-D-talose 4-dehydrogenase
KEGG ortholog K22252
Symbol: tld
EC: 1.1.1.135

## Reactions catalysed
* GDP-6-deoxy-D-talose + NAD+ <=> GDP-4-dehydro-6-deoxy-D-mannose + NADH + H+ (R03396)
* GDP-6-deoxy-D-talose + NADP+ <=> GDP-4-dehydro-6-deoxy-D-mannose + NADPH + H+ (R03398)

## Pathways
* Fructose and mannose metabolism (map00051)
* O-Antigen nucleotide sugar biosynthesis (map00541)
* Metabolic pathways (map01100)
* Biosynthesis of nucleotide sugars (map01250)

## Modules
* GDP-6-deoxy-Tal biosynthesis, GDP-Man => GDP-6-deoxy-Tal (M01019)

## Functional classification
* Enzymes > 1. Oxidoreductases > 1.1  Acting on the CH-OH group of donors > 1.1.1  With NAD+ or NADP+ as acceptor > 1.1.1.135  GDP-6-deoxy-D-talose 4-dehydrogenase

## Cross-references
* COG: COG0451
* GO: 0047916

## References
* Suzuki N et al. Guanosine diphosphate-4-keto-6-deoxy-d-mannose reductase in the pathway for the synthesis of GDP-6-deoxy-d-talose in Actinobacillus actinomycetemcomitans. Eur J Biochem 269:5963-71 (2002) doi:10.1046/j.1432-1033.2002.03331.x
* Suzuki N et al. Genetic analysis of the gene cluster for the synthesis of serotype a-specific polysaccharide antigen in Aactinobacillus actinomycetemcomitans. Biochim Biophys Acta 1517:135-8 (2000) doi:10.1016/S0167-4781(00)00229-3
